A compound

[Properties]
Formula: C22H26O10
Exact mass: 450.1526
Mol weight: 450.43

[Classification]
Lipids > PK  Polyketides > PK12 Flavonoids > PK1202 Flavans, Flavanols and Leucoanthocyanidins
Phytochemical compounds > Flavonoids > Flavonoids > Flavans
Glycosides > O-glycosides > Flavonoid glycosides > Flavans

Name of this compound: Auriculoside
KEGG compound C09478
Also called: 7,3',5'-Trihydroxy-4'-methoxyflavan 3'-glucoside

[Cross-references]
CAS: 75871-96-4
PubChem: 11669
ChEBI: 2929
LIPIDMAPS: LMPK12020249
KNApSAcK: C00008764
J-GLOBAL: J2.770.055A
